# yaeQ-arfB-nlpE

Organism: Escherichia coli K-12 MG1655
Source: RegulonDB 14.5
Location: 214291-215979, forward strand
Promoter sequences: the transcription start is the capital letter

Genes in order:
1. yaeQ (b0190): uncharacterized protein YaeQ
2. arfB (b0191): peptidyl-tRNA hydrolase, ribosome rescue factor
3. nlpE (b0192): sensor lipoprotein NlpE

Transcription units:
- yaeQ, arfB, nlpE, from promoter yaeQp, start -11 from yaeQ, sequence ttctgcaatatcagcgccgcaactgcacgtattccgttacaatggcctcctgattcgaaaGgagttttcttatggcgctta; repressed by CRP-cyclic-AMP. Weak evidence.
